Reactions of EC class 5.4.2 outside named pathways (BKMS-react)

1. alpha-D-mannose 1-phosphate = alpha-D-mannose 6-phosphate
   enzyme: phosphoglucomutase (alpha-D-glucose-1,6-bisphosphate-dependent) (EC 5.4.2.2); phosphomannomutase (EC 5.4.2.8)
   note: natural substrates
   ids: SABIO-RK 14927; BRENDA BS368763
2. alpha-D-ribose 1-phosphate = alpha-D-ribose 5-phosphate
   enzyme: phosphoglucomutase (alpha-D-glucose-1,6-bisphosphate-dependent) (EC 5.4.2.2); phosphopentomutase (EC 5.4.2.7)
   note: natural substrates
   ids: SABIO-RK 2261; BRENDA BS399928
3. alpha-D-Hexose 1-phosphate <=> alpha-D-Hexose 6-phosphate
   enzyme: phosphoglucomutase (alpha-D-glucose-1,6-bisphosphate-dependent) (EC 5.4.2.2)
   note: natural substrates
   ids: KEGG R03319
4. beta-D-Glucose 1-phosphate <=> D-Glucose 6-phosphate
   enzyme: beta-Phosphoglucomutase (EC 5.4.2.6)
   note: natural substrates
   ids: 
5. [enzyme]-Ntau-phospho-L-histidine + 2/3-bisphospho-D-glycerate = [enzyme]-L-histidine + 2,3-bisphospho-D-glycerate
   enzyme: phosphoglycerate mutase (2,3-diphosphoglycerate-dependent) (EC 5.4.2.11)
   note: natural substrates
   ids: BRENDA BR51066
6. [enzyme]-L-histidine + 2,3-bisphospho-D-glycerate = [enzyme]-Ntau-phospho-L-histidine + 3-phospho-D-glycerate
   enzyme: phosphoglycerate mutase (2,3-diphosphoglycerate-dependent) (EC 5.4.2.11)
   note: natural substrates
   ids: BRENDA BR51065
7. [enzyme]-L-histidine + 2,3-bisphospho-D-glycerate = [enzyme]-Ntau-phospho-L-histidine + 2/3-phospho-D-glycerate
   enzyme: phosphoglycerate mutase (2,3-diphosphoglycerate-dependent) (EC 5.4.2.11)
   note: natural substrates
   ids: BRENDA BR51063
8. 2-phospho-D-glycerate + 2,3-bisphosphoglycerate = 3-phospho-D-glycerate + 2,3-bisphosphoglycerate
   enzyme: phosphoglycerate mutase (2,3-diphosphoglycerate-dependent) (EC 5.4.2.11)
   note: natural substrates
   ids: BRENDA BS368761
9. N-acetyl-alpha-D-glucosamine 1-phosphate = N-acetyl-alpha-D-glucosamine 6-phosphate
   enzyme: phosphoacetylglucosamine mutase (EC 5.4.2.3)
   note: natural substrates
   ids: BRENDA BS444372
10. [enzyme]-Ntau-phospho-L-histidine + 2-phospho-D-glycerate = [enzyme]-L-histidine + 2,3-bisphospho-D-glycerate
   enzyme: phosphoglycerate mutase (2,3-diphosphoglycerate-dependent) (EC 5.4.2.11)
   note: natural substrates
   ids: BRENDA BR51064